# LIPE
Type: protein
Organism: Homo sapiens
Identifier: Q05469
Protein name: Hormone-sensitive lipase

Curated causal relations that act on it:
- ERK1/2 (protein family: MAPK3, MAPK1) up-regulates the activity of LIPE by phosphorylation.
  Evidence (PMID 11581251; Mus musculus, NIH-3T3 cell; inferred from 70% family members): Thus, activation of the ERK pathway appears to be able to regulate adipocyte lipolysis by phosphorylating HSL on Ser(600) and increasing the activity of HSL.
- Gbeta (protein family: GNB5, GNB3, GNB1, GNB2, GNB4) up-regulates the activity of LIPE by phosphorylation.
  Evidence (PMID 11581251; Mus musculus, NIH-3T3 cell; inferred from 70% family members): Thus, activation of the ERK pathway appears to be able to regulate adipocyte lipolysis by phosphorylating HSL on Ser(600) and increasing the activity of HSL.
- MAPK1 (Mitogen-activated protein kinase 1) up-regulates the activity of LIPE by phosphorylation at Thr891 (NSETSSDtPEMSLSA).
  Evidence (PMID 11581251; Mus musculus, NIH-3T3 cell): Thus, activation of the ERK pathway appears to be able to regulate adipocyte lipolysis by phosphorylating HSL on Ser(600) and increasing the activity of HSL.
- MAPK3 (Mitogen-activated protein kinase 3) up-regulates the activity of LIPE by phosphorylation at Thr891 (NSETSSDtPEMSLSA).
  Evidence (PMID 11581251; Mus musculus, NIH-3T3 cell): Thus, activation of the ERK pathway appears to be able to regulate adipocyte lipolysis by phosphorylating HSL on Ser(600) and increasing the activity of HSL.
- PKA (protein family: PRKACA, PRKACG, PRKACB) up-regulates the activity of LIPE by phosphorylation at Ser950 (EGFHPRRsSQGATQM), Ser951 (GFHPRRSsQGATQMP).
  Evidence (PMID 19018281): Our results demonstrate that PKA activates human HSL against lipid substrates in vitro primarily through phosphorylation of Ser649 and Ser650.
- PRKACA (cAMP-dependent protein kinase catalytic subunit alpha) up-regulates the activity of LIPE by phosphorylation at Ser950 (EGFHPRRsSQGATQM), Ser951 (GFHPRRSsQGATQMP), Ser853 (IAEPMRRsVSEAALA).
  Evidence (PMID 11581251; Mus musculus, NIH-3T3 cell): HSL activity is known to be regulated by phosphorylation (3). PKA increases HSL activity via phosphorylation at Ser563, Ser659, and Ser660 (14,15), although phosphorylation at Ser565 by glycogen synthase kinase, AMP-dependent protein kinase, or Ca2+/calmodulin-dependent protein kinase II has been reported to prevent activation of the enzyme
- AMPK (complex: PRKAB2, PRKAG1, PRKAA2, PRKAA1, PRKAG3, PRKAG2, PRKAB1) down-regulates LIPE by phosphorylation at Ser855 (EPMRRSVsEAALAQP).
  Evidence (PMID 9636039; Homo sapiens): Phosphorylation of bovine hormone-sensitive lipase by the amp-activated protein kinase.
- CAMK2A (Calcium/calmodulin-dependent protein kinase type II subunit alpha) down-regulates LIPE by phosphorylation at Ser855 (EPMRRSVsEAALAQP).
  Evidence (PMID 9636039; Homo sapiens): Phosphorylation of bovine hormone-sensitive lipase by the amp-activated protein kinase.
- PRKAA1 (5'-AMP-activated protein kinase catalytic subunit alpha-1) down-regulates LIPE by phosphorylation at Ser855 (EPMRRSVsEAALAQP); acting in AMPK.
  Evidence (PMID 9636039; Homo sapiens): Phosphorylation of bovine hormone-sensitive lipase by the amp-activated protein kinase.
- PRKACA (cAMP-dependent protein kinase catalytic subunit alpha) down-regulates LIPE by phosphorylation at Ser855 (EPMRRSVsEAALAQP).
  Evidence (PMID 9636039; Homo sapiens): Phosphorylation of bovine hormone-sensitive lipase by the amp-activated protein kinase.